A compound

Properties
Formula: C7H16NO
Exact mass: 130.1232
Mol weight: 130.21

Reactions
this compound + NAD+ + H2O <=> 4-Trimethylammoniobutanoate + NADH + H+ (R03283, EC 1.2.1.3, 1.2.1.47)
this compound + Glycine <=> (3S)-3-Hydroxy-N6,N6,N6-trimethyl-L-lysine (R03284, EC 4.1.2.-)

Pathways
Lysine degradation (map00310)
Metabolic pathways (map01100)

The compound described above: 4-Trimethylammoniobutanal
KEGG compound C01149

Cross-references
PubChem: 4378
ChEBI: 18020
PDB-CCD: 2ZO[PDBj]
J-GLOBAL: J2.362.000F
